ZCCHC17 (zinc finger, CCHC domain containing 17)
Signalling relations curated in SPIKE. Organism: Homo sapiens.

- Interacts with: SDCBP2 (Y2H) [PMID 16189514, 17145710]